Relations of Homo sapiens TRIM68 in Comparative Toxicogenomics Database, through Pathway Commons

TRIM68 is affected by 5-aza-2'-deoxycytidine [PMID 23300844]; aflatoxin B1 [PMID 27153756]; benzo[a]pyrene [PMID 27901495]; cisplatin [PMID 23300844]; cyclosporin A [PMID 20106945, 22147139]; doxorubicin [PMID 29803840]; ethyl methanesulfonate [PMID 23649840]; formaldehyde [PMID 23649840]; methyl methanesulfonate [PMID 23649840]; sunitinib [PMID 31533062].